N(7)-methylguanine-tRNA biosynthesis in Caenorhabditis briggsae

Class: tRNA modification

Member: tRNA (guanine-N(7)-)-methyltransferase, gene metl-1, UniProt A8WTA7, EC 2.1.1.33
  guanosine(46) in tRNA + S-adenosyl-L-methionine = N(7)-methylguanosine(46) in tRNA + S-adenosyl-L-homocysteine [RHEA:42708]
  Location: Nucleus
  Function: Catalyzes the formation of N(7)-methylguanine at position 46 (m7G46) in tRNA.
  Evidence for the pathway: by sequence model
Member: tRNA (guanine-N(7)-)-methyltransferase non-catalytic subunit, gene wdr-4, UniProt A8XPH5
  Location: Nucleus
  Function: Required for the formation of N(7)-methylguanine at position 46 (m7G46) in tRNA. In the complex, it is required to stabilize and induce conformational changes of the catalytic subunit.
  Evidence for the pathway: by sequence model
